Ortholog: large subunit ribosomal protein L32e
KEGG ortholog K02912
Symbol: RP-L32e, RPL32

Pathways
- Ribosome (map03010)
- Coronavirus disease - COVID-19 (map05171)

Functional classification
- KEGG Orthology (KO) > Brite Hierarchies > Protein families: genetic information processing > Ribosome
- Ribosome > Ribosomal proteins > Eukaryotes > Large subunit
- Ribosome > Ribosomal proteins > Archaea > Large subunit
- Ribosomal proteins [br01610.html] > Ribosomal proteins in prokaryotes and eukaryotes

Genes in model organisms
- Homo sapiens (human): RPL32
- Mus musculus (house mouse): Rpl32, Rpl32l
- Drosophila melanogaster (fruit fly): RpL32
- Caenorhabditis elegans (nematode): rpl-32
- Saccharomyces cerevisiae (budding yeast): RPL32
- Arabidopsis thaliana (thale cress): AT4G18100, AT5G46430
- Rattus norvegicus (rat): Rpl32l5, Rpl32, Rpl32l1, Rpl32l4, Rpl32l2, Rpl32l3
- Danio rerio (zebrafish): rpl32
- Schizosaccharomyces pombe (fission yeast): rpl3201, rpl3202
- Oryza sativa japonica (Japanese rice): 4346086, 4347487, 4347488, 9268508

Cross-references
- COG: COG1717
- GO: 0022625

References
- Kleene KC et al. Alternative patterns of transcription and translation of the ribosomal protein L32 mRNA in somatic and spermatogenic cells in mice. Exp Cell Res 291:101-10 (2003) doi:10.1016/S0014-4827(03)00339-2
